Organism: Homo sapiens
EC: 1.3.8.5
Copies in the complex: 4

## Function
Has greatest activity toward short branched chain acyl-CoA derivative such as (s)-2-methylbutyryl-CoA, isobutyryl-CoA, and 2-methylhexanoyl-CoA as well as toward short straight chain acyl-CoAs such as butyryl-CoA and hexanoyl-CoA. Can use valproyl-CoA as substrate and may play a role in controlling the metabolic flux of valproic acid in the development of toxicity of this agent.

## Reactions catalysed
Hexanoyl-CoA + electron-transfer flavoprotein => (2E)-Hexenoyl-CoA + Reduced electron-transfer flavoprotein
Butyryl-CoA + electron-transfer flavoprotein <=> Crotonoyl-CoA + Reduced electron-transfer flavoprotein

Enzyme or complex: Short/branched chain specific acyl-CoA dehydrogenase, mitochondrial (ACADSB, UniProt P45954)